OptFlux repository model iCyc792: superpathway of ergosterol biosynthesis I
Organism: an organism that the file does not name
1 reaction and 1 gene.
The model file names no subsystems; reactions are grouped by the subsystem or pathway that their identifiers have in BiGG, VMH, KEGG or MetaCyc, so a group may be only a fragment of its pathway.

1. Squalene synthase (rxn04147), EC 2.5.1.21
   H+ + NADPH + 2 Farnesyldiphosphate -> 2 PPi + NADP + Supraene  (cytosol)
   Genes: PCC7424_1894